RHEA:68244: L-phenylalanine(in) + Na(+)(in) = L-phenylalanine(out) + Na(+)(out)

Left side:
- L-phenylalanine [L-phenylalanine zwitterion] (inside): CHEBI:58095; formula C9H11NO2, charge 0; SMILES [NH3+][C@@H](Cc1ccccc1)C(=O)[O-]
- Na(+) [sodium(1+)] (inside): CHEBI:29101; formula Na, charge 1; SMILES [Na+]
Right side:
- L-phenylalanine [L-phenylalanine zwitterion] (outside): CHEBI:58095; formula C9H11NO2, charge 0; SMILES [NH3+][C@@H](Cc1ccccc1)C(=O)[O-]
- Na(+) [sodium(1+)] (outside): CHEBI:29101; formula Na, charge 1; SMILES [Na+]
Reaction SMILES (left to right): [NH3+][C@@H](CC1=CC=CC=C1)C(=O)[O-].[Na+]>>[NH3+][C@@H](CC1=CC=CC=C1)C(=O)[O-].[Na+]
Status: approved, transport across a membrane, chemically balanced.
Cross-references: Reactome R-HSA-375473.3

Enzymes curated in Swiss-Prot (17 proteins, 9 organisms):
- Homo sapiens (Human): SLC6A19, Sodium-dependent neutral amino acid transporter B(0)AT1 (Q695T7; experimental; PMID:15286787, PMID:15286788); SLC38A2, Sodium-coupled neutral amino acid symporter 2 (Q96QD8; physiological direction right-to-left; by similarity); SLC6A15, Sodium-dependent neutral amino acid transporter B(0)AT2 (Q9H2J7; by similarity)
- Mus musculus (Mouse): Slc6a15, Sodium-dependent neutral amino acid transporter B(0)AT2 (Q8BG16; experimental; PMID:16185194); Slc38a2, Sodium-coupled neutral amino acid symporter 2 (Q8CFE6; physiological direction right-to-left; by similarity); Slc6a19, Sodium-dependent neutral amino acid transporter B(0)AT1 (Q9D687; experimental; PMID:15044460)
- Rattus norvegicus (Rat): Slc6a15, Sodium-dependent neutral amino acid transporter B(0)AT2 (Q08469; by similarity); Slc6a19, Sodium-dependent neutral amino acid transporter B(0)AT1 (Q2A865; by similarity); Slc38a2, Sodium-coupled neutral amino acid symporter 2 (Q9JHE5; physiological direction right-to-left; experimental; PMID:10747860)
- Bos taurus (Bovine): SLC38A2, Sodium-coupled neutral amino acid symporter 2 (A2VE31; physiological direction right-to-left; by similarity); SLC6A15, Sodium-dependent neutral amino acid transporter B(0)AT2 (Q9XS59; by similarity)
- Danio rerio (Zebrafish) (Brachydanio rerio): slc38a2, Sodium-coupled neutral amino acid symporter 2 (Q5SPB1; physiological direction right-to-left; by similarity)
- Gallus gallus (Chicken): SLC38A2, Sodium-coupled neutral amino acid symporter 2 (Q5F468; physiological direction right-to-left; by similarity)
- Pan paniscus (Pygmy chimpanzee) (Bonobo): SLC38A2, Sodium-coupled neutral amino acid symporter 2 (A1YG32; physiological direction right-to-left; by similarity)
- Pongo abelii (Sumatran orangutan) (Pongo pygmaeus abelii): SLC6A19, Sodium-dependent neutral amino acid transporter B(0)AT1 (Q5R6J1; by similarity); SLC6A15, Sodium-dependent neutral amino acid transporter B(0)AT2 (Q5R9C2; by similarity)
- Xenopus tropicalis (Western clawed frog) (Silurana tropicalis): slc38a2, Sodium-coupled neutral amino acid symporter 2 (Q5XH90; physiological direction right-to-left; by similarity)

Literature: PMID:16185194, PMID:15286787
